Organism: Bos taurus
Type: enzyme
EC: 4.2.1.3
General function: Energy production and conversion
Specific function: Iron sensor. Binds a 4Fe-4S cluster and functions as aconitase when cellular iron levels are high. Functions as mRNA binding protein that regulates uptake, sequestration and utilization of iron when cellular iron levels are low. Binds to iron-responsive elements (IRES) in target mRNA species when iron levels are low. Binding of a 4Fe-4S cluster precludes RNA binding.; FUNCTION: Catalyzes the isomerization of citrate to isocitrate via cis-aconitate.

Reactions:
Citric acid => Isocitric acid

Pathways:
Warburg Effect (SMP0087270)

Associated metabolites:
Citric acid; Isocitric acid; Iron; 5-Aminolevulinic acid

Protein: Cytoplasmic aconitate hydratase (gene ACO1, UniProt Q0VCU1, BMDBP00681)